Caption: RTK-independent PI3Kα/Akt/mTOR pathway leading to cell growth. In adenocarcinoma of KRAS-driven cancer, CaM specifically recruits active KRas4B from the membrane to PI3Kα and activates it. The binding site of CaM with phosphorylation at Tyr99 (pY99-CaM) acts as the RTK’s pYXXM motif, substituting for the missing RTK signal. Interactions of CaM with n/cSH2 domains of p85α regulatory subunit remove the autoinhibition on the p110α catalytic subunit. CaM also removes the autoinhibition of Akt, releasing the PH domain from its kinase domain, and recruits Akt to the plasma membrane promoting the PH domain to bind PIP3. PI3Kα phosphorylates PIP2 to produce PIP3 that recruits both PDK and Akt to the plasma membrane
Paper: Autoinhibition in Ras effectors Raf, PI3Kα, and RASSF5: a comprehensive review underscoring the challenges in pharmacological intervention. Ruth Nussinov, et al. Biophys Rev. 2018 Oct;10(5):1263-1282. PMC6233353, F7
Pathway figure: RTK-independent PI3KA/Akt/mTOR pathway leading to cell growth
